methacrylaldehyde (part 7 of 27)
Homo sapiens, Comparative Toxicogenomics Database, MeSH C039175

- [Air Pollutants results in increased abundance of [Acrolein co-treated with methacrylaldehyde co-treated with alpha-pinene co-treated with Ozone]] which results in decreased expression of and results in increased oxidation of DGLUCY mRNA (PMID 32699268)
- [Acrolein co-treated with methacrylaldehyde co-treated with alpha-pinene co-treated with Ozone] results in increased oxidation of DHCR24 mRNA (PMID 32699268)
- [Air Pollutants results in increased abundance of [Acrolein co-treated with methacrylaldehyde co-treated with alpha-pinene co-treated with Ozone]] which results in increased oxidation of DHCR24 mRNA (PMID 32699268)
- [Acrolein co-treated with methacrylaldehyde co-treated with alpha-pinene co-treated with Ozone] results in increased expression of DHPS mRNA (PMID 32699268)
- [Air Pollutants results in increased abundance of [Acrolein co-treated with methacrylaldehyde co-treated with alpha-pinene co-treated with Ozone]] which results in increased expression of DHPS mRNA (PMID 32699268)
- [Acrolein co-treated with methacrylaldehyde co-treated with alpha-pinene co-treated with Ozone] results in increased oxidation of DHX30 mRNA (PMID 32699268)
- [Acrolein co-treated with methacrylaldehyde co-treated with Ozone] results in decreased expression of DHX30 mRNA (PMID 32845096)
- [Air Pollutants results in increased abundance of [Acrolein co-treated with methacrylaldehyde co-treated with alpha-pinene co-treated with Ozone]] which results in increased oxidation of DHX30 mRNA (PMID 32699268)
- [Acrolein co-treated with methacrylaldehyde co-treated with Ozone] results in increased oxidation of DHX37 mRNA (PMID 32845096)
- [Acrolein co-treated with methacrylaldehyde co-treated with alpha-pinene co-treated with Ozone] results in increased oxidation of DHX9 mRNA (PMID 32699268)
- [Air Pollutants results in increased abundance of [Acrolein co-treated with methacrylaldehyde co-treated with alpha-pinene co-treated with Ozone]] which results in increased oxidation of DHX9 mRNA (PMID 32699268)
- [Acrolein co-treated with methacrylaldehyde co-treated with alpha-pinene co-treated with Ozone] results in increased expression of DIS3L2 mRNA (PMID 32699268)
- [Air Pollutants results in increased abundance of [Acrolein co-treated with methacrylaldehyde co-treated with alpha-pinene co-treated with Ozone]] which results in increased expression of DIS3L2 mRNA (PMID 32699268)
- [Acrolein co-treated with methacrylaldehyde co-treated with alpha-pinene co-treated with Ozone] results in increased oxidation of DKK3 mRNA (PMID 32699268)
- [Air Pollutants results in increased abundance of [Acrolein co-treated with methacrylaldehyde co-treated with alpha-pinene co-treated with Ozone]] which results in increased oxidation of DKK3 mRNA (PMID 32699268)
- [Acrolein co-treated with methacrylaldehyde co-treated with alpha-pinene co-treated with Ozone] results in increased oxidation of DLC1 mRNA (PMID 32699268)
- [Air Pollutants results in increased abundance of [Acrolein co-treated with methacrylaldehyde co-treated with alpha-pinene co-treated with Ozone]] which results in increased oxidation of DLC1 mRNA (PMID 32699268)
- [Acrolein co-treated with methacrylaldehyde co-treated with alpha-pinene co-treated with Ozone] results in increased expression of DLD mRNA (PMID 32699268)
- [Acrolein co-treated with methacrylaldehyde co-treated with Ozone] results in increased expression of DLD mRNA (PMID 32845096)
- [Air Pollutants results in increased abundance of [Acrolein co-treated with methacrylaldehyde co-treated with alpha-pinene co-treated with Ozone]] which results in increased expression of DLD mRNA (PMID 32699268)
- [Acrolein co-treated with methacrylaldehyde co-treated with alpha-pinene co-treated with Ozone] results in decreased expression of DMBT1 mRNA (PMID 32699268)
- [Air Pollutants results in increased abundance of [Acrolein co-treated with methacrylaldehyde co-treated with alpha-pinene co-treated with Ozone]] which results in decreased expression of DMBT1 mRNA (PMID 32699268)
- [Acrolein co-treated with methacrylaldehyde co-treated with alpha-pinene co-treated with Ozone] results in increased oxidation of DMRTA2 mRNA (PMID 32699268)
- [Air Pollutants results in increased abundance of [Acrolein co-treated with methacrylaldehyde co-treated with alpha-pinene co-treated with Ozone]] which results in increased oxidation of DMRTA2 mRNA (PMID 32699268)
- [Acrolein co-treated with methacrylaldehyde co-treated with alpha-pinene co-treated with Ozone] results in increased oxidation of DNAJA3 mRNA (PMID 32699268)
- [Air Pollutants results in increased abundance of [Acrolein co-treated with methacrylaldehyde co-treated with alpha-pinene co-treated with Ozone]] which results in increased oxidation of DNAJA3 mRNA (PMID 32699268)
- [Acrolein co-treated with methacrylaldehyde co-treated with alpha-pinene co-treated with Ozone] results in increased oxidation of DNAJB1 mRNA (PMID 32699268)
- [Air Pollutants results in increased abundance of [Acrolein co-treated with methacrylaldehyde co-treated with alpha-pinene co-treated with Ozone]] which results in increased oxidation of DNAJB1 mRNA (PMID 32699268)
- [Acrolein co-treated with methacrylaldehyde co-treated with alpha-pinene co-treated with Ozone] results in increased oxidation of DNAJB4 mRNA (PMID 32699268)
- [Air Pollutants results in increased abundance of [Acrolein co-treated with methacrylaldehyde co-treated with alpha-pinene co-treated with Ozone]] which results in increased oxidation of DNAJB4 mRNA (PMID 32699268)
- [Acrolein co-treated with methacrylaldehyde co-treated with alpha-pinene co-treated with Ozone] results in increased oxidation of DNAJB6 mRNA (PMID 32699268)
- [Air Pollutants results in increased abundance of [Acrolein co-treated with methacrylaldehyde co-treated with alpha-pinene co-treated with Ozone]] which results in increased oxidation of DNAJB6 mRNA (PMID 32699268)
- [Acrolein co-treated with methacrylaldehyde co-treated with alpha-pinene co-treated with Ozone] results in increased oxidation of DNAJC13 mRNA (PMID 32699268)
- [Air Pollutants results in increased abundance of [Acrolein co-treated with methacrylaldehyde co-treated with alpha-pinene co-treated with Ozone]] which results in increased oxidation of DNAJC13 mRNA (PMID 32699268)
- [Acrolein co-treated with methacrylaldehyde co-treated with Ozone] results in increased expression of DNAJC3 mRNA (PMID 32845096)
- [Acrolein co-treated with methacrylaldehyde co-treated with alpha-pinene co-treated with Ozone] results in increased oxidation of DNAJC9-AS1 mRNA (PMID 32699268)
- [Air Pollutants results in increased abundance of [Acrolein co-treated with methacrylaldehyde co-treated with alpha-pinene co-treated with Ozone]] which results in increased oxidation of DNAJC9-AS1 mRNA (PMID 32699268)
- [Acrolein co-treated with methacrylaldehyde co-treated with alpha-pinene co-treated with Ozone] results in decreased expression of DNM1L mRNA (PMID 32699268)
- [Air Pollutants results in increased abundance of [Acrolein co-treated with methacrylaldehyde co-treated with alpha-pinene co-treated with Ozone]] which results in decreased expression of DNM1L mRNA (PMID 32699268)
- [Acrolein co-treated with methacrylaldehyde co-treated with alpha-pinene co-treated with Ozone] results in decreased expression of and results in increased oxidation of DNM2 mRNA (PMID 32699268)
- [Air Pollutants results in increased abundance of [Acrolein co-treated with methacrylaldehyde co-treated with alpha-pinene co-treated with Ozone]] which results in decreased expression of and results in increased oxidation of DNM2 mRNA (PMID 32699268)
- [Acrolein co-treated with methacrylaldehyde co-treated with Ozone] results in decreased expression of and results in increased oxidation of DNMT1 mRNA (PMID 32845096)
- [Acrolein co-treated with methacrylaldehyde co-treated with alpha-pinene co-treated with Ozone] results in decreased expression of and results in increased oxidation of DNPEP mRNA (PMID 32699268)
- [Acrolein co-treated with methacrylaldehyde co-treated with Ozone] results in decreased expression of DNPEP mRNA (PMID 32845096)
- [Air Pollutants results in increased abundance of [Acrolein co-treated with methacrylaldehyde co-treated with alpha-pinene co-treated with Ozone]] which results in decreased expression of and results in increased oxidation of DNPEP mRNA (PMID 32699268)
- [Acrolein co-treated with methacrylaldehyde co-treated with alpha-pinene co-treated with Ozone] results in increased oxidation of DOCK4 mRNA (PMID 32699268)
- [Air Pollutants results in increased abundance of [Acrolein co-treated with methacrylaldehyde co-treated with alpha-pinene co-treated with Ozone]] which results in increased oxidation of DOCK4 mRNA (PMID 32699268)
- [Acrolein co-treated with methacrylaldehyde co-treated with alpha-pinene co-treated with Ozone] results in increased oxidation of DOCK9 mRNA (PMID 32699268)
- [Air Pollutants results in increased abundance of [Acrolein co-treated with methacrylaldehyde co-treated with alpha-pinene co-treated with Ozone]] which results in increased oxidation of DOCK9 mRNA (PMID 32699268)
- [Acrolein co-treated with methacrylaldehyde co-treated with Ozone] results in increased oxidation of DONSON mRNA (PMID 32845096)
- [Acrolein co-treated with methacrylaldehyde co-treated with alpha-pinene co-treated with Ozone] results in decreased expression of DOP1A mRNA (PMID 32699268)
- [Air Pollutants results in increased abundance of [Acrolein co-treated with methacrylaldehyde co-treated with alpha-pinene co-treated with Ozone]] which results in decreased expression of DOP1A mRNA (PMID 32699268)
- [Acrolein co-treated with methacrylaldehyde co-treated with alpha-pinene co-treated with Ozone] results in increased expression of DPF2 mRNA (PMID 32699268)
- [Air Pollutants results in increased abundance of [Acrolein co-treated with methacrylaldehyde co-treated with alpha-pinene co-treated with Ozone]] which results in increased expression of DPF2 mRNA (PMID 32699268)
- [Acrolein co-treated with methacrylaldehyde co-treated with alpha-pinene co-treated with Ozone] results in increased oxidation of DPH2 mRNA (PMID 32699268)
- [Air Pollutants results in increased abundance of [Acrolein co-treated with methacrylaldehyde co-treated with alpha-pinene co-treated with Ozone]] which results in increased oxidation of DPH2 mRNA (PMID 32699268)
- [Acrolein co-treated with methacrylaldehyde co-treated with alpha-pinene co-treated with Ozone] results in decreased expression of DPP8 mRNA (PMID 32699268)
- [Air Pollutants results in increased abundance of [Acrolein co-treated with methacrylaldehyde co-treated with alpha-pinene co-treated with Ozone]] which results in decreased expression of DPP8 mRNA (PMID 32699268)
- [Acrolein co-treated with methacrylaldehyde co-treated with alpha-pinene co-treated with Ozone] results in increased expression of DPP9 mRNA (PMID 32699268)
- [Air Pollutants results in increased abundance of [Acrolein co-treated with methacrylaldehyde co-treated with alpha-pinene co-treated with Ozone]] which results in increased expression of DPP9 mRNA (PMID 32699268)
- [Acrolein co-treated with methacrylaldehyde co-treated with alpha-pinene co-treated with Ozone] results in decreased expression of DRC11 mRNA (PMID 32699268)
- [Acrolein co-treated with methacrylaldehyde co-treated with Ozone] results in decreased expression of DRC11 mRNA (PMID 32845096)
- [Air Pollutants results in increased abundance of [Acrolein co-treated with methacrylaldehyde co-treated with alpha-pinene co-treated with Ozone]] which results in decreased expression of DRC11 mRNA (PMID 32699268)
- [Acrolein co-treated with methacrylaldehyde co-treated with alpha-pinene co-treated with Ozone] results in increased oxidation of DROSHA mRNA (PMID 32699268)
- [Acrolein co-treated with methacrylaldehyde co-treated with Ozone] results in increased oxidation of DROSHA mRNA (PMID 32845096)
- [Air Pollutants results in increased abundance of [Acrolein co-treated with methacrylaldehyde co-treated with alpha-pinene co-treated with Ozone]] which results in increased oxidation of DROSHA mRNA (PMID 32699268)
- [Acrolein co-treated with methacrylaldehyde co-treated with alpha-pinene co-treated with Ozone] affects the expression of DSN1 mRNA (PMID 32699268)
- [Air Pollutants results in increased abundance of [Acrolein co-treated with methacrylaldehyde co-treated with alpha-pinene co-treated with Ozone]] which affects the expression of DSN1 mRNA (PMID 32699268)
- [Acrolein co-treated with methacrylaldehyde co-treated with alpha-pinene co-treated with Ozone] results in decreased expression of DST mRNA (PMID 32699268)
- [Acrolein co-treated with methacrylaldehyde co-treated with Ozone] results in decreased expression of DST mRNA (PMID 32845096)
- [Air Pollutants results in increased abundance of [Acrolein co-treated with methacrylaldehyde co-treated with alpha-pinene co-treated with Ozone]] which results in decreased expression of DST mRNA (PMID 32699268)
- [Acrolein co-treated with methacrylaldehyde co-treated with alpha-pinene co-treated with Ozone] results in increased oxidation of DTNB mRNA (PMID 32699268)
- [Air Pollutants results in increased abundance of [Acrolein co-treated with methacrylaldehyde co-treated with alpha-pinene co-treated with Ozone]] which results in increased oxidation of DTNB mRNA (PMID 32699268)
- [Acrolein co-treated with methacrylaldehyde co-treated with alpha-pinene co-treated with Ozone] results in decreased expression of DTWD1 mRNA (PMID 32699268)
- [Air Pollutants results in increased abundance of [Acrolein co-treated with methacrylaldehyde co-treated with alpha-pinene co-treated with Ozone]] which results in decreased expression of DTWD1 mRNA (PMID 32699268)
- [Acrolein co-treated with methacrylaldehyde co-treated with Ozone] results in decreased expression of DTX3 mRNA (PMID 32845096)
- [Acrolein co-treated with methacrylaldehyde co-treated with alpha-pinene co-treated with Ozone] results in increased oxidation of DUS2 mRNA (PMID 32699268)
- [Air Pollutants results in increased abundance of [Acrolein co-treated with methacrylaldehyde co-treated with alpha-pinene co-treated with Ozone]] which results in increased oxidation of DUS2 mRNA (PMID 32699268)
- [Acrolein co-treated with methacrylaldehyde co-treated with alpha-pinene co-treated with Ozone] results in decreased expression of DUS4L mRNA (PMID 32699268)
- [Air Pollutants results in increased abundance of [Acrolein co-treated with methacrylaldehyde co-treated with alpha-pinene co-treated with Ozone]] which results in decreased expression of DUS4L mRNA (PMID 32699268)
- [Acrolein co-treated with methacrylaldehyde co-treated with alpha-pinene co-treated with Ozone] results in decreased expression of DUSP2 mRNA (PMID 32699268)
- [Air Pollutants results in increased abundance of [Acrolein co-treated with methacrylaldehyde co-treated with alpha-pinene co-treated with Ozone]] which results in decreased expression of DUSP2 mRNA (PMID 32699268)
- [Acrolein co-treated with methacrylaldehyde co-treated with alpha-pinene co-treated with Ozone] results in decreased expression of DUSP7 mRNA (PMID 32699268)
- [Air Pollutants results in increased abundance of [Acrolein co-treated with methacrylaldehyde co-treated with alpha-pinene co-treated with Ozone]] which results in decreased expression of DUSP7 mRNA (PMID 32699268)
- [Acrolein co-treated with methacrylaldehyde co-treated with alpha-pinene co-treated with Ozone] results in increased oxidation of DVL2 mRNA (PMID 32699268)
- [Air Pollutants results in increased abundance of [Acrolein co-treated with methacrylaldehyde co-treated with alpha-pinene co-treated with Ozone]] which results in increased oxidation of DVL2 mRNA (PMID 32699268)
- [Acrolein co-treated with methacrylaldehyde co-treated with alpha-pinene co-treated with Ozone] affects the expression of and affects the oxidation of DYNC1H1 mRNA (PMID 32699268)
- [Air Pollutants results in increased abundance of [Acrolein co-treated with methacrylaldehyde co-treated with alpha-pinene co-treated with Ozone]] which affects the expression of and affects the oxidation of DYNC1H1 mRNA (PMID 32699268)
- [Acrolein co-treated with methacrylaldehyde co-treated with alpha-pinene co-treated with Ozone] results in increased oxidation of DYNC1I2 mRNA (PMID 32699268)
- [Air Pollutants results in increased abundance of [Acrolein co-treated with methacrylaldehyde co-treated with alpha-pinene co-treated with Ozone]] which results in increased oxidation of DYNC1I2 mRNA (PMID 32699268)
- [Acrolein co-treated with methacrylaldehyde co-treated with alpha-pinene co-treated with Ozone] results in increased oxidation of DYNC1LI1 mRNA (PMID 32699268)
- [Air Pollutants results in increased abundance of [Acrolein co-treated with methacrylaldehyde co-treated with alpha-pinene co-treated with Ozone]] which results in increased oxidation of DYNC1LI1 mRNA (PMID 32699268)
- [Acrolein co-treated with methacrylaldehyde co-treated with alpha-pinene co-treated with Ozone] results in increased oxidation of DYNC1LI2 mRNA (PMID 32699268)
- [Air Pollutants results in increased abundance of [Acrolein co-treated with methacrylaldehyde co-treated with alpha-pinene co-treated with Ozone]] which results in increased oxidation of DYNC1LI2 mRNA (PMID 32699268)
- [Acrolein co-treated with methacrylaldehyde co-treated with Ozone] results in increased expression of DYNC2H1 mRNA (PMID 32845096)
- [Acrolein co-treated with methacrylaldehyde co-treated with alpha-pinene co-treated with Ozone] results in increased oxidation of E2F3 mRNA (PMID 32699268)
- [Air Pollutants results in increased abundance of [Acrolein co-treated with methacrylaldehyde co-treated with alpha-pinene co-treated with Ozone]] which results in increased oxidation of E2F3 mRNA (PMID 32699268)
- [Acrolein co-treated with methacrylaldehyde co-treated with alpha-pinene co-treated with Ozone] results in increased oxidation of E2F6 mRNA (PMID 32699268)
- [Air Pollutants results in increased abundance of [Acrolein co-treated with methacrylaldehyde co-treated with alpha-pinene co-treated with Ozone]] which results in increased oxidation of E2F6 mRNA (PMID 32699268)
- [Acrolein co-treated with methacrylaldehyde co-treated with alpha-pinene co-treated with Ozone] results in increased oxidation of E2F7 mRNA (PMID 32699268)
- [Air Pollutants results in increased abundance of [Acrolein co-treated with methacrylaldehyde co-treated with alpha-pinene co-treated with Ozone]] which results in increased oxidation of E2F7 mRNA (PMID 32699268)
- [Acrolein co-treated with methacrylaldehyde co-treated with alpha-pinene co-treated with Ozone] results in decreased expression of and results in increased oxidation of EARS2 mRNA (PMID 32699268)
- [Acrolein co-treated with methacrylaldehyde co-treated with Ozone] results in decreased expression of EARS2 mRNA (PMID 32845096)
- [Air Pollutants results in increased abundance of [Acrolein co-treated with methacrylaldehyde co-treated with alpha-pinene co-treated with Ozone]] which results in decreased expression of and results in increased oxidation of EARS2 mRNA (PMID 32699268)
- [Acrolein co-treated with methacrylaldehyde co-treated with alpha-pinene co-treated with Ozone] results in increased expression of ECD mRNA (PMID 32699268)
- [Acrolein co-treated with methacrylaldehyde co-treated with Ozone] results in increased expression of ECD mRNA (PMID 32845096)
- [Air Pollutants results in increased abundance of [Acrolein co-treated with methacrylaldehyde co-treated with alpha-pinene co-treated with Ozone]] which results in increased expression of ECD mRNA (PMID 32699268)
- [Acrolein co-treated with methacrylaldehyde co-treated with alpha-pinene co-treated with Ozone] results in decreased expression of ECH1 mRNA (PMID 32699268)
- [Air Pollutants results in increased abundance of [Acrolein co-treated with methacrylaldehyde co-treated with alpha-pinene co-treated with Ozone]] which results in decreased expression of ECH1 mRNA (PMID 32699268)
- [Acrolein co-treated with methacrylaldehyde co-treated with alpha-pinene co-treated with Ozone] results in increased oxidation of ECHDC1 mRNA (PMID 32699268)
- [Air Pollutants results in increased abundance of [Acrolein co-treated with methacrylaldehyde co-treated with alpha-pinene co-treated with Ozone]] which results in increased oxidation of ECHDC1 mRNA (PMID 32699268)
- [Acrolein co-treated with methacrylaldehyde co-treated with alpha-pinene co-treated with Ozone] results in decreased expression of ECPAS mRNA (PMID 32699268)
- [Air Pollutants results in increased abundance of [Acrolein co-treated with methacrylaldehyde co-treated with alpha-pinene co-treated with Ozone]] which results in decreased expression of ECPAS mRNA (PMID 32699268)
- [Acrolein co-treated with methacrylaldehyde co-treated with alpha-pinene co-treated with Ozone] results in increased expression of ECT2 mRNA (PMID 32699268)
- [Acrolein co-treated with methacrylaldehyde co-treated with Ozone] results in increased expression of ECT2 mRNA (PMID 32845096)
- [Air Pollutants results in increased abundance of [Acrolein co-treated with methacrylaldehyde co-treated with alpha-pinene co-treated with Ozone]] which results in increased expression of ECT2 mRNA (PMID 32699268)
- [Acrolein co-treated with methacrylaldehyde co-treated with alpha-pinene co-treated with Ozone] results in increased oxidation of EDNRA mRNA (PMID 32699268)
- [Air Pollutants results in increased abundance of [Acrolein co-treated with methacrylaldehyde co-treated with alpha-pinene co-treated with Ozone]] which results in increased oxidation of EDNRA mRNA (PMID 32699268)
- [Acrolein co-treated with methacrylaldehyde co-treated with alpha-pinene co-treated with Ozone] results in increased expression of EDRF1 mRNA (PMID 32699268)
- [Air Pollutants results in increased abundance of [Acrolein co-treated with methacrylaldehyde co-treated with alpha-pinene co-treated with Ozone]] which results in increased expression of EDRF1 mRNA (PMID 32699268)
- [Acrolein co-treated with methacrylaldehyde co-treated with alpha-pinene co-treated with Ozone] results in decreased expression of EEF1A1 mRNA (PMID 32699268)
- [Air Pollutants results in increased abundance of [Acrolein co-treated with methacrylaldehyde co-treated with alpha-pinene co-treated with Ozone]] which results in decreased expression of EEF1A1 mRNA (PMID 32699268)
- [Acrolein co-treated with methacrylaldehyde co-treated with Ozone] results in increased oxidation of EEF1B2 mRNA (PMID 32845096)
- [Acrolein co-treated with methacrylaldehyde co-treated with alpha-pinene co-treated with Ozone] results in increased oxidation of EEF1D mRNA (PMID 32699268)
- [Acrolein co-treated with methacrylaldehyde co-treated with Ozone] results in increased oxidation of EEF1D mRNA (PMID 32845096)
- [Air Pollutants results in increased abundance of [Acrolein co-treated with methacrylaldehyde co-treated with alpha-pinene co-treated with Ozone]] which results in increased oxidation of EEF1D mRNA (PMID 32699268)
- [Acrolein co-treated with methacrylaldehyde co-treated with alpha-pinene co-treated with Ozone] results in increased oxidation of EFEMP1 mRNA (PMID 32699268)
- [Acrolein co-treated with methacrylaldehyde co-treated with Ozone] results in increased oxidation of EFEMP1 mRNA (PMID 32845096)
- [Air Pollutants results in increased abundance of [Acrolein co-treated with methacrylaldehyde co-treated with alpha-pinene co-treated with Ozone]] which results in increased oxidation of EFEMP1 mRNA (PMID 32699268)
- [Acrolein co-treated with methacrylaldehyde co-treated with alpha-pinene co-treated with Ozone] affects the expression of EFHC1 mRNA (PMID 32699268)
- [Air Pollutants results in increased abundance of [Acrolein co-treated with methacrylaldehyde co-treated with alpha-pinene co-treated with Ozone]] which affects the expression of EFHC1 mRNA (PMID 32699268)
- [Acrolein co-treated with methacrylaldehyde co-treated with alpha-pinene co-treated with Ozone] results in increased oxidation of EFL1 mRNA (PMID 32699268)
- [Air Pollutants results in increased abundance of [Acrolein co-treated with methacrylaldehyde co-treated with alpha-pinene co-treated with Ozone]] which results in increased oxidation of EFL1 mRNA (PMID 32699268)
- [Acrolein co-treated with methacrylaldehyde co-treated with alpha-pinene co-treated with Ozone] results in increased oxidation of EFTUD2 mRNA (PMID 32699268)
- [Air Pollutants results in increased abundance of [Acrolein co-treated with methacrylaldehyde co-treated with alpha-pinene co-treated with Ozone]] which results in increased oxidation of EFTUD2 mRNA (PMID 32699268)
- [Acrolein co-treated with methacrylaldehyde co-treated with alpha-pinene co-treated with Ozone] results in increased expression of EGFR mRNA (PMID 32699268)
- [Air Pollutants results in increased abundance of [Acrolein co-treated with methacrylaldehyde co-treated with alpha-pinene co-treated with Ozone]] which results in increased expression of EGFR mRNA (PMID 32699268)
- [Acrolein co-treated with methacrylaldehyde co-treated with alpha-pinene co-treated with Ozone] results in decreased expression of and results in increased oxidation of EHBP1 mRNA (PMID 32699268)
- [Acrolein co-treated with methacrylaldehyde co-treated with Ozone] results in increased oxidation of EHBP1 mRNA (PMID 32845096)
- [Air Pollutants results in increased abundance of [Acrolein co-treated with methacrylaldehyde co-treated with alpha-pinene co-treated with Ozone]] which results in decreased expression of and results in increased oxidation of EHBP1 mRNA (PMID 32699268)
- [Acrolein co-treated with methacrylaldehyde co-treated with Ozone] results in increased oxidation of EHD1 mRNA (PMID 32845096)
- [Acrolein co-treated with methacrylaldehyde co-treated with alpha-pinene co-treated with Ozone] results in increased oxidation of EHHADH mRNA (PMID 32699268)
- [Air Pollutants results in increased abundance of [Acrolein co-treated with methacrylaldehyde co-treated with alpha-pinene co-treated with Ozone]] which results in increased oxidation of EHHADH mRNA (PMID 32699268)
- [Acrolein co-treated with methacrylaldehyde co-treated with alpha-pinene co-treated with Ozone] results in increased oxidation of EHMT1 mRNA (PMID 32699268)
- [Air Pollutants results in increased abundance of [Acrolein co-treated with methacrylaldehyde co-treated with alpha-pinene co-treated with Ozone]] which results in increased oxidation of EHMT1 mRNA (PMID 32699268)
- [Acrolein co-treated with methacrylaldehyde co-treated with alpha-pinene co-treated with Ozone] results in increased oxidation of EI24 mRNA (PMID 32699268)
- [Air Pollutants results in increased abundance of [Acrolein co-treated with methacrylaldehyde co-treated with alpha-pinene co-treated with Ozone]] which results in increased oxidation of EI24 mRNA (PMID 32699268)
- [Acrolein co-treated with methacrylaldehyde co-treated with alpha-pinene co-treated with Ozone] results in decreased expression of EIF1 mRNA (PMID 32699268)
- [Air Pollutants results in increased abundance of [Acrolein co-treated with methacrylaldehyde co-treated with alpha-pinene co-treated with Ozone]] which results in decreased expression of EIF1 mRNA (PMID 32699268)
- [Acrolein co-treated with methacrylaldehyde co-treated with alpha-pinene co-treated with Ozone] results in increased oxidation of EIF2B5 mRNA (PMID 32699268)
- [Air Pollutants results in increased abundance of [Acrolein co-treated with methacrylaldehyde co-treated with alpha-pinene co-treated with Ozone]] which results in increased oxidation of EIF2B5 mRNA (PMID 32699268)
- [Acrolein co-treated with methacrylaldehyde co-treated with alpha-pinene co-treated with Ozone] results in increased oxidation of EIF2D mRNA (PMID 32699268)
- [Acrolein co-treated with methacrylaldehyde co-treated with Ozone] results in increased oxidation of EIF2D mRNA (PMID 32845096)
- [Air Pollutants results in increased abundance of [Acrolein co-treated with methacrylaldehyde co-treated with alpha-pinene co-treated with Ozone]] which results in increased oxidation of EIF2D mRNA (PMID 32699268)
- [Acrolein co-treated with methacrylaldehyde co-treated with alpha-pinene co-treated with Ozone] results in increased oxidation of EIF3C mRNA (PMID 32699268)
- [Air Pollutants results in increased abundance of [Acrolein co-treated with methacrylaldehyde co-treated with alpha-pinene co-treated with Ozone]] which results in increased oxidation of EIF3C mRNA (PMID 32699268)
- [Acrolein co-treated with methacrylaldehyde co-treated with alpha-pinene co-treated with Ozone] affects the expression of and affects the oxidation of EIF4A1 mRNA (PMID 32699268)
- [Air Pollutants results in increased abundance of [Acrolein co-treated with methacrylaldehyde co-treated with alpha-pinene co-treated with Ozone]] which affects the expression of and affects the oxidation of EIF4A1 mRNA (PMID 32699268)
- [Acrolein co-treated with methacrylaldehyde co-treated with alpha-pinene co-treated with Ozone] results in decreased expression of and results in increased oxidation of EIF4A2 mRNA (PMID 32699268)
